Pathway: UMP biosynthesis via salvage pathway
Organism: Bacillus cytotoxicus (strain DSM 22905 / CIP 110041 / 391-98 / NVH 391-98)

Class: Pyrimidine metabolism

Sub-pathway: UMP from uracil
Step 1 of 1: Uracil phosphoribosyltransferase, gene upp (Bcer98_3834), UniProt A7GV65, EC 2.4.2.9
  UMP + diphosphate = 5-phospho-alpha-D-ribose 1-diphosphate + uracil [RHEA:13017]
  Cofactors: Mg(2+)
  Regulation: Allosterically activated by GTP.
  Evidence for the pathway: by sequence model

Sub-pathway: UMP from uridine
Step 1 of 1: Uridine kinase, gene udk (Bcer98_3093), UniProt A7GT59, EC 2.7.1.48
  uridine + ATP = UMP + ADP + H(+) [RHEA:16825]
  cytidine + ATP = CMP + ADP + H(+) [RHEA:24674]
  Location: Cytoplasm
  Evidence for the pathway: by sequence model
